Pathway: ubiquinone biosynthesis
Organism: Saccharomyces cerevisiae (strain YJM789) (Baker's yeast)

Class: Cofactor biosynthesis

Member: Ubiquinone biosynthesis protein COQ4, mitochondrial, gene COQ4, UniProt A6ZYG1, EC 4.1.1.130
  4-hydroxy-3-methoxy-5-(all-trans-hexaprenyl)benzoate + H(+) = 2-methoxy-6-(all-trans-hexaprenyl)phenol + CO2 [RHEA:44768]
  Cofactors: Zn(2+)
  Location: Mitochondrion inner membrane; Peripheral membrane protein; Matrix side
  Function: Lyase that catalyzes the C1-decarboxylation of 4-hydroxy-3-methoxy-5-(all-trans-hexaprenyl)benzoic acid into 2-methoxy-6-(all-trans-hexaprenyl)phenol during ubiquinone biosynthesis.
  Evidence for the pathway: by sequence model
